CTF1: pathway-derived functional interactions
Reactome functional interaction network. Organism: Homo sapiens.

CTF1 acts on [activation] GRB2, SHC1.
CTF1 is functionally linked, without direction, to [same complex, shared input] IL6ST, JAK1, JAK2, LIFR.